Curated model of A. baumannii AB5075 (BioModels MODEL2406250009): Fatty acid biosynthesis
Organism: Acinetobacter baumannii AB5075
19 reactions and 17 genes.
The model assigns no subsystems; reactions are grouped by the KEGG pathway of their KEGG reaction, so a group may be only a fragment of its pathway.

1. 3-hydroxyacyl-[acyl-carrier-protein] dehydratase (n-C18:0), EC 4.2.1.61, 2.3.1.-, 4.2.1.-
   (R)-3-Hydroxyoctadecanoyl-[acyl-carrier protein] => H2O + Trans-octadec-2-enoyl-[acyl-carrier protein]  (cytosol)
   Genes: ABUW_1744

2. 3-oxoacyl-[acyl-carrier-protein] reductase (n-C10:0), EC 2.3.1.86, 1.1.1.100, 2.3.1.-, 2.3.1.85
   3-Oxodecanoyl-[acyl-carrier protein] + H+ + Nicotinamide adenine dinucleotide phosphate - reduced <=> (R)-3-Hydroxydecanoyl-[acyl-carrier protein] + Nicotinamide adenine dinucleotide phosphate  (cytosol)
   Genes: ABUW_2930 or ABUW_1967 or ABUW_1863 or ABUW_2413 or ABUW_3108

3. 3-hydroxyacyl-[acyl-carrier-protein] dehydratase (n-C10:0), EC 4.2.1.59, 2.3.1.-, 2.3.1.85, 2.3.1.86, 4.2.1.58, 4.2.1.60, 4.2.1.61
   (R)-3-Hydroxydecanoyl-[acyl-carrier protein] => H2O + Trans-Dec-2-enoyl-[acyl-carrier protein]  (cytosol)
   Genes: ABUW_1744

4. 3-oxoacyl-[acyl-carrier-protein] reductase (n-C12:0), EC 2.3.1.86, 1.1.1.100, 2.3.1.-, 2.3.1.85
   3-Oxododecanoyl-[acyl-carrier protein] + H+ + Nicotinamide adenine dinucleotide phosphate - reduced <=> (R)-3-Hydroxydodecanoyl-[acyl-carrier protein] + Nicotinamide adenine dinucleotide phosphate  (cytosol)
   Genes: ABUW_2930 or ABUW_1967 or ABUW_1863 or ABUW_2413 or ABUW_3108

5. 3-hydroxyacyl-[acyl-carrier-protein] dehydratase (n-C12:0), EC 4.2.1.59, 2.3.1.-, 2.3.1.85, 2.3.1.86, 4.2.1.58, 4.2.1.60, 4.2.1.61
   (R)-3-Hydroxydodecanoyl-[acyl-carrier protein] => H2O + Trans-Dodec-2-enoyl-[acyl-carrier protein]  (cytosol)
   Genes: ABUW_1744

6. 3-oxoacyl-[acyl-carrier-protein] reductase (n-C14:0), EC 2.3.1.86, 1.1.1.100, 2.3.1.-, 2.3.1.85
   3-Oxotetradecanoyl-[acyl-carrier protein] + H+ + Nicotinamide adenine dinucleotide phosphate - reduced <=> (R)-3-Hydroxytetradecanoyl-[acyl-carrier protein] + Nicotinamide adenine dinucleotide phosphate  (cytosol)
   Genes: ABUW_2930 or ABUW_1967 or ABUW_1863 or ABUW_2413 or ABUW_3108

7. 3-hydroxyacyl-[acyl-carrier-protein] dehydratase (n-C14:0), EC 4.2.1.59, 2.3.1.-, 2.3.1.85, 2.3.1.86, 4.2.1.61
   (R)-3-Hydroxytetradecanoyl-[acyl-carrier protein] => H2O + Trans-Tetradec-2-enoyl-[acyl-carrier protein]  (cytosol)
   Genes: ABUW_1744

8. 3-oxoacyl-[acyl-carrier-protein] reductase (n-C16:0), EC 2.3.1.86, 1.1.1.100, 2.3.1.-, 2.3.1.85
   3-Oxohexadecanoyl-[acyl-carrier protein] + H+ + Nicotinamide adenine dinucleotide phosphate - reduced <=> R-3-hydroxypalmitoyl-[acyl-carrier protein] + Nicotinamide adenine dinucleotide phosphate  (cytosol)
   Genes: ABUW_2930 or ABUW_1967 or ABUW_1863 or ABUW_2413 or ABUW_3108

9. 3-hydroxyacyl-[acyl-carrier-protein] dehydratase (n-C16:0), EC 4.2.1.59, 2.3.1.-, 2.3.1.85, 2.3.1.86, 4.2.1.61
   R-3-hydroxypalmitoyl-[acyl-carrier protein] => H2O + Trans-Hexadec-2-enoyl-[acyl-carrier protein]  (cytosol)
   Genes: ABUW_1744

10. 3-oxoacyl-[acyl-carrier-protein] reductase (n-C6:0), EC 2.3.1.86, 1.1.1.100, 2.3.1.-, 2.3.1.85
   3-Oxohexanoyl-[acyl-carrier protein] + H+ + Nicotinamide adenine dinucleotide phosphate - reduced <=> (R)-3-Hydroxyhexanoyl-[acyl-carrier protein] + Nicotinamide adenine dinucleotide phosphate  (cytosol)
   Genes: ABUW_2930 or ABUW_1967 or ABUW_1863 or ABUW_2413 or ABUW_3108

11. 3-hydroxyacyl-[acyl-carrier-protein] dehydratase (n-C6:0), EC 4.2.1.59, 2.3.1.-, 2.3.1.85, 2.3.1.86, 4.2.1.58
   (R)-3-Hydroxyhexanoyl-[acyl-carrier protein] => H2O + Trans-Hex-2-enoyl-[acyl-carrier protein]  (cytosol)
   Genes: ABUW_1744

12. 3-oxoacyl-[acyl-carrier-protein] reductase (n-C8:0), EC 2.3.1.86, 1.1.1.100, 2.3.1.-, 2.3.1.85
   3-Oxooctanoyl-[acyl-carrier protein] + H+ + Nicotinamide adenine dinucleotide phosphate - reduced <=> (R)-3-Hydroxyoctanoyl-[acyl-carrier protein] + Nicotinamide adenine dinucleotide phosphate  (cytosol)
   Genes: ABUW_2930 or ABUW_1967 or ABUW_1863 or ABUW_2413 or ABUW_3108

13. 3-hydroxyacyl-[acyl-carrier-protein] dehydratase (n-C8:0), EC 4.2.1.59, 2.3.1.-, 2.3.1.85, 2.3.1.86, 4.2.1.58, 4.2.1.61
   (R)-3-Hydroxyoctanoyl-[acyl-carrier protein] => H2O + Trans-Oct-2-enoyl-[acyl-carrier protein]  (cytosol)
   Genes: ABUW_1744

14. Acetyl-CoA carboxylase, EC 6.4.1.2
   Acetyl-CoA + ATP + Bicarbonate => ADP + H+ + Malonyl-CoA + Phosphate  (cytosol)
   Genes: (ABUW_1697 and ABUW_1696 and ABUW_3274) or ABUW_3274 or (ABUW_1696 and ABUW_0623 and ABUW_3274) or (ABUW_1697 and ABUW_0623 and ABUW_1696 and ABUW_3274)

15. Malonyl-CoA-ACP transacylase, EC 2.3.1.86, 2.3.1.-, 2.3.1.0, 2.3.1.39, 2.3.1.85
   Acyl carrier protein + Malonyl-CoA <=> Coenzyme A + Malonyl-[acyl-carrier protein]  (cytosol)
   Genes: ABUW_3109 or ABUW_2396 or (ABUW_3107 and ABUW_3109)

16. Beta-ketoacyl-ACP synthase, EC 2.3.1.86, 2.3.1.-, 2.3.1.179, 2.3.1.180, 2.3.1.41, 2.3.1.85
   Acetyl-ACP + H+ + Malonyl-[acyl-carrier protein] => Acyl carrier protein + Acetoacetyl-ACP + CO2  (cytosol)
   Genes: ABUW_2717 or ABUW_3065

17. Acetyl-CoA ACP transacylase, EC 2.3.1.86, 2.3.1.-, 2.3.1.179, 2.3.1.180, 2.3.1.38, 2.3.1.41, 2.3.1.85
   Acyl carrier protein + Acetyl-CoA <=> Acetyl-ACP + Coenzyme A  (cytosol)
   Genes: ABUW_3065 or ABUW_2717 or ABUW_3107

18. Beta-ketoacyl-ACP synthase (2), EC 2.3.1.180
   Acetyl-CoA + H+ + Malonyl-[acyl-carrier protein] => Acetoacetyl-ACP + CO2 + Coenzyme A  (cytosol)
   Genes: ABUW_2717

19. Fatty acid  CoA ligase  hexadecanoate, EC 6.2.1.3
   ATP + Coenzyme A + Hexadecanoate (n-C16:0) => AMP + Palmitoyl-CoA (n-C16:0CoA) + Diphosphate  (cytosol)
   Genes: ABUW_2450 or ABUW_3773

Genes: ABUW_1744, ABUW_2930, ABUW_1967, ABUW_1863, ABUW_2413, ABUW_3108, ABUW_1697, ABUW_1696, ABUW_3274, ABUW_0623, ABUW_3065, ABUW_2717, ABUW_3107, ABUW_2450, ABUW_3773, ABUW_3109, ABUW_2396